Possible Homo sapiens genes, matched automatically to the figure's text: CDC42, GRK2, GRK3, DGKA, CSK, GSK3B, MARCKS

Caption: A fabric of signaling cascades can be activated by astrocyte Gq-GPCRs. Upon Gq-GPCR activation, Gαq subunits are known to interact with G protein-coupled receptor kinases (GRKs), β-arrestins, Rho family of guanine exchange factors (RhoGEFs) and phospholipase C (PLC) in astrocytes or astroglia. In addition, Gβγ subunits are able to regulate ion channel properties, as well as to interact with signaling molecules including cdc42, PAK-PIXα, phospholipase A (PLA), PLC, and Ras/MAPK/ERK1/2. Many of the key signaling molecules regulated by Gβγ are expressed in astrocytes or astroglia. Therefore, Gq-GPCR activation in astrocytes is likely to activate an entire fabric of downstream signaling pathways that may include (1) GRKs-mediated glutamate transporter (GLAST) localization (Nijboer et al., ), gene transcription (Atkinson et al., ), metabotropic glutamate receptor 5 (mGluR5) expression (Sorensen and Conn, ), and astrocytoma growth (Woerner et al., ); (2) β-arrestin-mediated gene silencing (McLennan et al., ; Miyatake et al., ; Zhu and Reiser, ); (3) RhoGEFs-mediated activation of Kinectin (Santama et al., ), citron kinase (Ackman et al., ), phospholipase D (PLD) (Burkhardt et al., ), diacylglycerol kinase (DGKa) (Kefas et al., ), Rhophilin2 (Vedrenne and Hauri, ; Danussi et al., ), Rock (Holtje et al., ; Lau et al., ), and mDia1 (Shinohara et al., ); (4) PLC regulation of PtdIns(3,4,5)P3 (PIP3)/protein kinase B (PKB or Akt) pathway (DiNuzzo et al., ; Kong et al., ), PtdIns(4,5)P2(PIP2)/diacylglycerol (DAG)/protein kinase C (PKC) pathway, and PIP2/Ins(1,4,5)P3(IP3) pathway. Moreover, PKC activation in astrocytes (Wang et al., ) engages PLD (Servitja et al., ), c-src tyrosine kinase (CSK) (Jo et al., ), glycogen synthase kinase (GSK) (Sanchez et al., ), and cAMP signaling. Many of these signaling pathways are known to trigger cellular responses that are important for astrocyte function including gene transcription and cell migration. Box 1. Selected PIP2-induced signaling pathways in which key molecules are expressed by astrocytes. These signaling molecules include: Epithelial sodium channel (ENaC) (Miller and Loewy, ), PLA2 (Ha et al., ), Myristoylated alanine-rich C-kinase substrate (MARCKS) (Vitkovic et al., ), Wiskott–Aldrich syndrome protein (WASP) (Murk et al., ), profilin (Molotkov et al., ), vinculin, talin, and paxillin (Kalman and Szabo, ), ERM protein family (Persson et al., ), α1-syntrophin (Masaki et al., ), ankyrin (Lee et al., ), adipocyte protein 2 (AP2) (Rossello et al., ), and clathirin (Pascual-Lucas et al., ).
Paper: Molecular approaches for manipulating astrocytic signaling in vivo. Alison X. Xie, et al. Front Cell Neurosci. 2015;9:144. PMC4403552, F1
Pathway figure: Fabric of signaling cascades can be activated by astrocyte Gq-GPCRs
